VX-745
Homo sapiens, Comparative Toxicogenomics Database, MeSH C464966

VX-745 results in decreased secretion of protein:
- IL6, VEGFA (PMID 12393542)

VX-745 results in decreased activity of protein:
- MAPK14 (PMID 28629242)

Interactions in context:
- VX-745 inhibits the reaction [Lipopolysaccharides results in increased expression of CXCL8 protein] (PMID 28629242)
- VX-745 inhibits the reaction [Lipopolysaccharides results in increased expression of IL1B protein] (PMID 28629242)
- VX-745 inhibits the reaction [TNF protein results in increased secretion of IL6 protein] (PMID 12393542)
- VX-745 inhibits the reaction [SLC22A2 protein results in increased uptake of 4-(4-dimethylaminostyryl)-1-methylpyridinium] (PMID 21599003)
- VX-745 inhibits the reaction [Lipopolysaccharides results in increased expression of TNF protein] (PMID 28629242)

Effects on cell and tissue processes:
- VX-745 results in decreased cell population proliferation, in Plasma Cells, Cell Line, Tumor (PMID 12393542)
